Acsbg2 (MGI:MGI:3587728)
GO-CAM causal activity model. Organism: Mus musculus.

Annotated activities:
- Acsbg2 has fatty acyl-CoA hydrolase activity [GO_REF:0000008]
- Acsbg2 has long-chain fatty acid-CoA ligase activity [PMID 16371355]
- Acsbg2 acts causally upstream of or within fatty acid metabolic process [GO_REF:0000008]
- Acsbg2 acts causally upstream of or within fatty acid beta-oxidation [PMID 16371355]
Other statements:
- Acsbg2 (located in cytoplasm (part of Sertoli cell)) [PMID 16371355]
- Acsbg2 (located in cytoplasm) [PMID 16371355]
- Acsbg2 (located in cytosol (part of Sertoli cell)) [PMID 16371355]
- Acsbg2 (located in mitochondrion) [GO_REF:0000008]